HOMEZ: pathway-derived functional interactions
Reactome functional interaction network. Organism: Homo sapiens.

- HOMEZ is acted on by [expression control] CTCF, EBF1, FOS, NFYA, NFYB, SP1, SREBF1, TFAP2C.